Relations of Homo sapiens GPR183 in Comparative Toxicogenomics Database, through Pathway Commons
This database curates links between chemicals and genes. Its gene-to-gene pairs are inferred by rule, often only because both genes are linked to the same chemical, so the cited papers may not show a direct effect.

GPR183 has its expression controlled by BMP4 [PMID 34480604]; EGF [PMID 34480604]; FGF1 [PMID 34480604]; FGF2 [PMID 34480604]; FGF9 [PMID 34480604]; HGF [PMID 34480604]; INHBA [PMID 34480604]; WNT3A [PMID 34480604].
GPR183 is affected by 17beta-estradiol [PMID 22217510, 31614463]; 2,2',4,4'-Tetrabromodiphenyl ether [PMID 19095052]; Arsenic Trioxide [PMID 15761015]; CHIR 99021 [PMID 34480604]; HC toxin [PMID 33770205]; L-ascorbic acid [PMID 34480604]; L-ascorbic acid 2-phosphate [PMID 34480604]; Lactic Acid [PMID 30851411]; S-(1,2-dichlorovinyl)-L-cysteine [PMID 35811015]; XAV939 [PMID 34480604]; Zinc deficiency [PMID 18356318]; albendazole [PMID 16861626]; arotinoid acid [PMID 34480604]; benzo[a]pyrene [PMID 20064835, 27901495]; bisphenol A [PMID 31601247]; butyric acid [PMID 33770205]; cadmium atom [PMID 35301059]; cisplatin [PMID 27594783]; cortisol [PMID 34480604]; doxorubicin [PMID 29803840]; entinostat [PMID 33770205]; ethyl methanesulfonate [PMID 23649840]; fulvestrant [PMID 31601247]; irinotecan [PMID 15956246]; ivermectin [PMID 16861626].
GPR183 is affected by lipopolysaccharide [PMID 18192897, 35811015]; methotrexate [PMID 17400583]; methyl methanesulfonate [PMID 23649840]; methylisothiazolinone [PMID 31629900]; mocetinostat [PMID 33770205]; nickel atom [PMID 25583101]; norethisterone acetate [PMID 22217510]; ozone [PMID 35430440]; panobinostat [PMID 33770205]; pioglitazone [PMID 30031879]; rosuvastatin calcium [PMID 18192897]; sunitinib [PMID 31533062]; tacedinaline [PMID 33770205]; trichostatin A [PMID 33770205]; triclosan [PMID 30510588]; tunicamycin [PMID 33770205]; valproic acid [PMID 33770205]; vorinostat [PMID 33770205].